# alpha,alpha-trehalase
KEGG ortholog K28899
Symbol: ATH1
EC: 3.2.1.28

Reactions catalysed
* alpha,alpha-Trehalose + H2O <=> 2 D-Glucose (R00010)

Pathways
* Starch and sucrose metabolism (map00500)
* Metabolic pathways (map01100)
* Biosynthesis of secondary metabolites (map01110)

Functional classification
* KEGG Orthology (KO) > Brite Hierarchies > Protein families: signaling and cellular processes > Glycosylphosphatidylinositol (GPI)-anchored proteins
* Enzymes > 3. Hydrolases > 3.2  Glycosylases > 3.2.1  Glycosidases, i.e. enzymes that hydrolyse O- and S-glycosyl compounds > 3.2.1.28  alpha,alpha-trehalase
* Glycosylphosphatidylinositol (GPI)-anchored proteins > Enzymes

Genes in model organisms
* Saccharomyces cerevisiae (budding yeast): ATH1

Cross-references
* COG: COG1554
* GO: 0004555
* CAZy: GH65

References
* Destruelle M et al. Isolation and characterization of a novel yeast gene, ATH1, that is required for vacuolar acid trehalase activity. Yeast 11:1015-25 (1995) PMID:7502577
* Nwaka S et al. Deletion of the ATH1 gene in Saccharomyces cerevisiae prevents growth on trehalose. FEBS Lett 386:235-8 (1996) PMID:8647289
